N-(2-(1-azabicyclo(3.3.0)octan-5-yl)ethyl)-2-nitroaniline
Rattus norvegicus, Comparative Toxicogenomics Database, MeSH C107666

Interactions in context:
- N-(2-(1-azabicyclo(3.3.0)octan-5-yl)ethyl)-2-nitroaniline binds to and results in increased activity of CHRM1 protein (PMID 9987823)
